*Valine, leucine, and isoleucine degradation in Trypanosoma cruzi Dm28c
Subsystem of iIS312_Epimastigote, a genome-scale metabolic model of Trypanosoma cruzi Dm28c. It holds 7 reactions and 8 genes.

1. 3-hydroxyisobutyryl-CoA hydrolase
   H2O + S 3 Hydroxyisobutyryl CoA C25H38N7O18P3S -> 3-Hydroxy-2-methylpropanoate + CoA + 2 H+  (mitochondria)
   Genes: TCDM_02731

2. Methylglutaconyl-CoA hydratase, EC 4.2.1.18
   3-Methylglutaconyl-CoA + H2O <-> Hydroxymethylglutaryl CoA  (cytosol)

3. Acetyl-CoA C-acyltransferase, EC 2.3.1.9, 2.3.1.16
   2-Methyl-3-acetoacetyl-CoA + CoA -> Acetyl-CoA + Propanoyl-CoA  (mitochondria)
   Genes: TCDM_04889 or TCDM_08701

4. 3-methyl-2-oxobutanoate dehydrogenase (2-methylpropanoyl-transferring).
   4-Methyl-2-oxopentanoate + H+ + Lipoamide C8H15NOS2 -> S 3 Methylbutanoyl dihydrolipoamide + CO2  (mitochondria)
   Genes: TCDM_03721 and TCDM_04186

5. S-(3-Methylbutanoyl)-dihydrolipoamide
   S 3 Methylbutanoyl dihydrolipoamide + CoA -> Dihydrolipoamide C8H17NOS2 + Isovaleryl-CoA  (mitochondria)
   Genes: TCDM_07278

6. Isovaleryl-coa dehydrogenase, EC 1.3.99.10, 1.3.8.7, 1.3.8.4
   FAD + Isovaleryl-CoA -> 3-Methylbut-2-enoyl-CoA + FADH2  (mitochondria)
   Genes: TCDM_08009

7. Methylcrotonoyl-CoA carboxylase, mitochondrial, EC 6.4.1.4
   3-Methylbut-2-enoyl-CoA + ATP C10H12N5O13P3 + Bicarbonate -> 3-Methylglutaconyl-CoA + ADP C10H12N5O10P2 + H+ + Phosphate  (mitochondria)
   Genes: TCDM_00642

Genes: TCDM_00642, TCDM_02731, TCDM_07278, TCDM_04889, TCDM_08701, TCDM_03721, TCDM_04186, TCDM_08009